A biosynthetic gene cluster
Organism: Pseudomonas protegens Pf-5 (NCBI taxon 220664)
Biosynthetic class: other
Locus: CP000076.1, positions 1177969-1191497. Evidence linking the locus to the compound: Knock-out studies
Annotation: completeness unknown, quality questionable.

Genes, in cluster order
- PFL_1027 (AAY90314.1): PhoH family protein
- PFL_1028 (AAY90315.1): RND transporter, HAE1 family. predicted role: transport
- PFL_1029 (AAY90316.1): efflux transporter, RND family, MFP subunit. predicted role: transport
- PFL_1030 (AAY90317.1): glyoxalase family protein
- PFL_1031 (AAY90318.1): transcriptional regulator, LysR family. predicted role: regulatory
- ribD_1 (PFL_1032, AAY90319.1): riboflavin biosynthesis protein RibD. predicted role: biosynthetic, additional; EC 3.5.4.26, 1.1.1.193
- PFL_1033 (AAY90320.1): WD-repeat family protein. predicted role: other
- PFL_1034 (AAY90321.1): putative GTP cyclohydrolase II
- PFL_1035 (AAY90322.1): conserved hypothetical protein. predicted role: other
- PFL_1036 (AAY90323.1): methyltransferase, UbiE/COQ5 family. predicted role: biosynthetic, additional
- PFL_1037 (AAY90324.1): conserved hypothetical protein

References: PMID 26077901, doi:10.1002/cbic.201500247, doi:10.1128/aem.00106-19, doi:10.1016/0006-3002(61)90408-5

This cluster makes toxoflavin (MIBiG BGC0002152).

Compounds
- toxoflavin: bioactivity: antifungal at 64.0 µg/mL, antibacterial at 0.5 µg/mL